Quassins
Mus musculus, Comparative Toxicogenomics Database, MeSH D036702

Quassins results in increased activity of mRNA:
- Alpl (PMID 36087817)
